Organism: Schizosaccharomyces pombe (strain 972 / ATCC 24843) (Fission yeast)

Sub-pathway: L-ornithine and urea from L-arginine
Step 1 of 1: Arginase, gene aru1, UniProt Q10066, EC 3.5.3.1
  L-arginine + H2O = urea + L-ornithine [RHEA:20569]
  Cofactors: Mn(2+)
  Regulation: Allosterically activated by L-arginine.
  Evidence for the pathway: by similarity
Step 1 of 1: Arginase, gene car1, UniProt P37818, EC 3.5.3.1
  L-arginine + H2O = urea + L-ornithine [RHEA:20569]
  Cofactors: Mn(2+)
  Regulation: Allosterically activated by L-arginine.
  Function: Catalyzes the hydrolysis of L-arginine into urea and L-ornithine.
  Evidence for the pathway: by similarity

Pathway: urea cycle (nitrogen metabolism) in Schizosaccharomyces pombe (strain 972 / ATCC 24843) (Fission yeast).
